LGALS8: innate immunity interactions
Curated in InnateDB. Organism: Homo sapiens.

A2M interacts with LGALS8 (physical association). pull down, serum, PMID 18263896
APEH interacts with LGALS8 (physical association). two hybrid, PMID 25416956
APOA1 interacts with LGALS8 (physical association). pull down, serum, PMID 18263896
HPX interacts with LGALS8 (physical association). pull down, serum, PMID 18263896
ITGA3 interacts with LGALS8 (physical association). pull down, eye, PMID 18849583; pull down, T cell, T-lymphocyte cell line, PMID 16368432; affinity chromatography technology, PMID 10852818
ITGA4 interacts with LGALS8 (physical association). pull down, T cell, T-lymphocyte cell line, PMID 18024965; affinity chromatography technology, PMID 10852818
ITGA5 interacts with LGALS8 (physical association). pull down, eye, PMID 18849583; pull down, T cell, T-lymphocyte cell line, PMID 16368432; pull down, T cell, T-lymphocyte cell line, PMID 18024965
ITGAL interacts with LGALS8 (physical association). pull down, T cell, T-lymphocyte cell line, PMID 18024965
ITGAV interacts with LGALS8 (physical association). pull down, eye, PMID 18849583
ITGB1 interacts with LGALS8 (physical association). pull down, eye, PMID 18849583; pull down, endothelial cell, skin, PMID 19268462; pull down, T cell, T-lymphocyte cell line, PMID 16368432; pull down, T cell, T-lymphocyte cell line, PMID 18024965; affinity chromatography technology, PMID 10852818
ITIH4 interacts with LGALS8 (physical association). pull down, serum, PMID 18263896
LGALS8 interacts with ITGA1 (physical association). pull down, T cell, T-lymphocyte cell line, PMID 16368432
LGALS9 interacts with LGALS8 (physical association). surface plasmon resonance, PMID 17223646
MMP3 physically interacts with LGALS8 (physical interaction). pull down, PMID 12881409
MMP9 interacts with LGALS8 (physical association). pull down, neutrophil, peripheral blood, PMID 12881409
MMP9 physically interacts with LGALS8 (physical interaction). pull down, PMID 12881409
PDPN interacts with LGALS8 (physical association). pull down, endothelial cell, skin, PMID 19268462
TRIM23 interacts with LGALS8 (physical association). two hybrid, PMID 25416956